L-lysine biosynthesis via DAP pathway in Haemophilus influenzae (strain PittEE)

Class: Amino-acid biosynthesis

Sub-pathway: (S)-tetrahydrodipicolinate from L-aspartate
Step 3 of 4: 4-hydroxy-tetrahydrodipicolinate synthase, gene dapA (CGSHiEE_01790), UniProt A5UAN5, EC 4.3.3.7
  L-aspartate 4-semialdehyde + pyruvate = (2S,4S)-4-hydroxy-2,3,4,5-tetrahydrodipicolinate + H2O + H(+) [RHEA:34171]
  Location: Cytoplasm
  Evidence for the pathway: by sequence model
Step 4 of 4: 4-hydroxy-tetrahydrodipicolinate reductase, gene dapB (CGSHiEE_05135), UniProt A5UCB3, EC 1.17.1.8
  (S)-2,3,4,5-tetrahydrodipicolinate + NAD(+) + H2O = (2S,4S)-4-hydroxy-2,3,4,5-tetrahydrodipicolinate + NADH + H(+) [RHEA:35323]
  (S)-2,3,4,5-tetrahydrodipicolinate + NADP(+) + H2O = (2S,4S)-4-hydroxy-2,3,4,5-tetrahydrodipicolinate + NADPH + H(+) [RHEA:35331]
  Location: Cytoplasm
  Evidence for the pathway: by sequence model

Sub-pathway: LL-2,6-diaminopimelate from (S)-tetrahydrodipicolinate (succinylase route)
Step 1 of 3: 2,3,4,5-tetrahydropyridine-2,6-dicarboxylate N-succinyltransferase, gene dapD (CGSHiEE_05835), UniProt A5UCM7, EC 2.3.1.117
  (S)-2,3,4,5-tetrahydrodipicolinate + succinyl-CoA + H2O = (S)-2-succinylamino-6-oxoheptanedioate + CoA [RHEA:17325]
  Location: Cytoplasm
  Evidence for the pathway: by sequence model
Step 3 of 3: Succinyl-diaminopimelate desuccinylase, gene dapE (CGSHiEE_02785), UniProt A5UB44, EC 3.5.1.18
  N-succinyl-(2S,6S)-2,6-diaminopimelate + H2O = (2S,6S)-2,6-diaminopimelate + succinate [RHEA:22608]
  Cofactors: Zn(2+), Co(2+)
  Function: Catalyzes the hydrolysis of N-succinyl-L,L-diaminopimelic acid (SDAP), forming succinate and LL-2,6-diaminopimelate (DAP), an intermediate involved in the bacterial biosynthesis of lysine and meso-diaminopimelic acid, an essential component of bacterial cell walls.
  Evidence for the pathway: by sequence model

Sub-pathway: DL-2,6-diaminopimelate from LL-2,6-diaminopimelate
Step 1 of 1: Diaminopimelate epimerase, gene dapF (CGSHiEE_08355), UniProt A5UDX5, EC 5.1.1.7
  (2S,6S)-2,6-diaminopimelate = meso-2,6-diaminopimelate [RHEA:15393]
  Location: Cytoplasm
  Function: Catalyzes the stereoinversion of LL-2,6-diaminopimelate (L,L-DAP) to meso-diaminopimelate (meso-DAP), a precursor of L-lysine and an essential component of the bacterial peptidoglycan.
  Evidence for the pathway: by sequence model
